Pathway figure: Epstein-Barr virus Associated B-cell lymphomas: Pathogenesis and Clinical Outcomes
Paper: Epstein-Barr virus Associated B-cell lymphomas: Pathogenesis and Clinical Outcomes. Abhik Saha, et al. Clin Cancer Res. ;17(10):3056-3063. PMC4287361, F1
Automatic matches of the figure's words to Homo sapiens gene names (unchecked): RUNX3, MDM2, CCND1, CDK2, CDK6, TRADD, ICAM1, SYK, LYN

Caption: After initial infection of oropharyngeal epithelial cells (a) EBV primarily infects naïve B-cells (b) and subsequently the infected B-cells are growth transformed (latency III), expressing the full repertoire of latent antigens (c). EBNA-1 tethers viral episome to host chromosome and assists viral replication and segregation (d). EBNA-1 blocks the interaction between p53 and HAUSP and induces its degradation (e). EBNA-2 regulates a wide range of both viral (f) and cellular (g) gene transcription via RBP-Jκ. EBNA-LP promotes EBNA-2 mediated gene transcription (h). EBNA-3 proteins (-3A, -3B and -3C) by blocking EBNA-2 association with RBP-Jκ modulate viral gene transcription as well as Notch signaling pathway (i). EBNA-3C forms a ternary complex with p53 and Mdm2, recruits the Mdm2 E3 ligase activity to ease its degradation and blocks p53-dependent apoptosis (j). EBNA-3C binds to and enhances the kinase activity of both Cyclin D1/CDK6 (k) and Cyclin A/CDK2 (l) complexes to phosphorylate pRb. In addition, EBNA-3C recruits SCFSkp2 E3 ligase activity on hyperphophorylated pRb (m) and p27KIP1(n) for degradation, thereby facilitating the transition of G1 to S phase. LMP-1 inhibits p53-mediated apoptosis by transactivating bcl-2 and A20 genes (o). LMP-1 augments NF-κB signaling to transactivate numerous cellular genes via interaction with tumor necrosis factor receptors (TNFR)-associated factors (TRAFs) and TNFR-associated death domain protein (TRADD) (p). LMP-1 also modulates JAK/STAT, ERK MAPK, IRF and Wnt signaling pathways (q). LMP-2A blocks B-cell receptor (BCR) signaling through interaction with cellular tyrosine kinases Lyn and Syk (r). LMP-2B regulates LMP-2A function (s). EBERs block apoptosis, bind to La and L22 cellular proteins and induce IL-10 cytokine and type I IFN (t). The biological function of BARTs is under investigation as to their role in development of B-cell lymphoma (u).
